# NCSTN
Organism: Homo sapiens
Protein name: Nicastrin

Receptors in cell-cell communication lists:
- APP (Amyloid-beta precursor protein): listed by Cellinker (via LIANA); most lists have ligand and receptor the other way round
- LRP1 (Prolow-density lipoprotein receptor-related protein 1): listed by Cellinker (via LIANA)
- LRP8 (Low-density lipoprotein receptor-related protein 8): listed by Cellinker (via LIANA)
- PSEN1 (Presenilin-1): listed by HPMR (via LIANA); most lists have ligand and receptor the other way round